# CENPM
Organism: Homo sapiens
Identifier: Q9NSP4
Protein name: Centromere protein M

Regulation collected from pathway and interaction resources:
- MYC (Myc proto-oncogene protein) activates CENPM [SPIKE; PMID 17093053]

Intercellular roles and location: intracellular, transmembrane